Picalm: innate immunity interactions
Curated in InnateDB. Organism: Mus musculus.

- Eed interacts with Picalm (physical association). coimmunoprecipitation, stem cell, embryo, PMID 24457600; affinity chromatography technology, PMID 24457600